Curated chemical-gene interactions, Comparative Toxicogenomics Database
Organism: Homo sapiens

Effects on cell and tissue processes:
- Lipopolysaccharides promotes the reaction [[sodium arsenite results in increased export of the compound] which results in decreased zinc ion import across plasma membrane], in THP-1 Cells (PMID 30635848)
- Lipopolysaccharides promotes the reaction [Zinc deficiency promotes the reaction [[sodium arsenite results in increased export of the compound] which results in decreased zinc ion import across plasma membrane]], in THP-1 Cells (PMID 30635848)
- Lipopolysaccharides promotes the reaction [[Zinc Sulfate deficiency results in increased export of the compound] which results in decreased zinc ion import across plasma membrane], in THP-1 Cells (PMID 30635848)
- [Lipopolysaccharides results in increased export of the compound] which results in decreased zinc ion import across plasma membrane, in THP-1 Cells (PMID 30635848)
- [sodium arsenite results in increased export of the compound] which results in decreased zinc ion import across plasma membrane, in THP-1 Cells (PMID 30635848)
- Zinc deficiency promotes the reaction [[sodium arsenite results in increased export of the compound] which results in decreased zinc ion import across plasma membrane], in THP-1 Cells (PMID 30635848)
- [Zinc deficiency results in increased export of the compound] which results in decreased zinc ion import across plasma membrane, in THP-1 Cells (PMID 30635848)

Compound: FluoZin-3 (MeSH C451182)
